Pathway figure: Response mechanisms of flavonoid, flavone, and flavonol biosynthesis, Isoflavonoid biosynthesis in different quinoa seedling cultivars
Paper: Elucidating the Differentiation Synthesis Mechanisms of Differently Colored Resistance Quinoa Seedings Using Metabolite Profiling and Transcriptome Analysis. Junna Liu, et al. Metabolites. 2023 Oct;13(10). PMC10609267, F12

Caption: Response mechanisms of flavonoid, flavone, and flavonol biosynthesis, Isoflavonoid biosynthesis in different quinoa seedling cultivars. Note: The box in the pathway represents DEGs and DAMs. Abbreviations are as follows: flavanone 3-hydroxy-lase (F3H), flavonol synthase (FLS), flavonoid 3′-monooxygenase (CYP75B1), flavonol-3-O-glucoside/galactoside glucosyltransferase (FG3).
